EC 2.1.2.5: glutamate formimidoyltransferase (BRENDA) (part 2 of 2)
Reaction: 5-formimidoyltetrahydrofolate + L-glutamate = tetrahydrofolate + N-formimidoyl-L-glutamate

Majumdar, R.; Yori, A.; Rush, P.W.; Raymond, K.; Gavrilov, D.; Tortorelli, S.; Matern, D.; Rinaldo, P.; Feldman, G.L.; Oglesbee, D. Allelic spectrum of formiminotransferase-cyclodeaminase gene variants in individuals with formiminoglutamic aciduria (2017), Mol. Genet. Genomic Med., 5, 795-799 .
Organisms: Homo sapiens
Natural substrates and products: 5-formimidoyltetrahydrofolate + L-glutamate -> tetrahydrofolate + N-formimidoyl-L-glutamate
Function: malfunction (enzyme deficiency results in formiminoglutamic aciduria with elevated plasma and urine formiminoglutamic acid levels)
Source tissue: blood
Variants: C107R (the mutation causes formiminoglutamic aciduria); D89G (the mutation causes formiminoglutamic aciduria); E456G (the mutation causes formiminoglutamic aciduria); G144R (the mutation causes formiminoglutamic aciduria); G172W (the mutation causes formiminoglutamic aciduria); K151* (the mutation causes formiminoglutamic aciduria); L536* (the mutation causes formiminoglutamic aciduria); M75L (the mutation causes formiminoglutamic aciduria); Q113* (the mutation causes formiminoglutamic aciduria); R255* (the mutation causes formiminoglutamic aciduria); V458del (the mutation causes formiminoglutamic aciduria)
Names used: formiminotransferase-cyclodeaminase; FTCD